YhcF - Thermoanaerobacterales
Thermoanaerobacterales, RegPrecise 3

Biological process: Metabolite transport; Multidrug efflux; Multidrug resistance
Regulator family: GntR/Others
Regulator type: Transcription factor
Genomes: Moorella thermoacetica ATCC 39073 (3 genes); Caldicellulosiruptor saccharolyticus DSM 8903 (6 genes); Anaerocellum thermophilum DSM 6725 (6 genes)
Most common sites: AGTGCACTATTGCAATAGTGCACT, AGTGTATTATTTAATTAACACACT, AGTGTATTATTTAATTAGTACACC

Regulated gene orthologs, most conserved first:
- yhcF (Transcriptional regulator, GntR family): 3 of 3 genomes (Moth_1175, Csac_0140, Athe_2352)
- yhcG (ABC-type multidrug transport system, ATPase component): 3 of 3 genomes (Moth_1174, Csac_0141, Athe_2351)
- yhcI (ABC-type multidrug transport system, permease component): 3 of 3 genomes (Moth_1173, Csac_0142, Athe_2350)
- yhcJ (Conserved membrane protein): 2 of 3 genomes (Csac_0143, Athe_2349)
- yhcH (ABC transporter, ATP-binding protein): 2 of 3 genomes (Csac_0144, Athe_2348)
- yhcK (Conserved membrane protein): 2 of 3 genomes (Csac_0145, Athe_2347)
